# Dimaprit
KEGG compound C17930

[Properties]
- Formula: C6H15N3S
- Exact mass: 161.0987
- Mol weight: 161.27

[Pathways]
- Histamine H2/H3 receptor agonists/antagonists (map07227)

[Cross-references]
- CAS: 65119-89-3
- PubChem: 96024151
- ChEBI: 81389
- NIKKAJI: J21.390J
